Subunit: PTPRE
Organism: Homo sapiens

Complexes listed under this subunit:
1. PTPRE x6 [PDB; PDB:6d4d, PDB:6d3f, PDB:2jjd]